A drug

Properties
  Formula: C20H38N4O4
  Exact mass: 398.2893
  Mol weight: 398.54

Efficacy
  Respiratory stimulant

The drug described above: Dimorpholamine (JP19)
KEGG drug D01607
Also called: Theraptique (TN)

Classification
  Therapeutic category of drugs in Japan > 2  Agents affecting individual organs > 22  Respiratory organ agents > 221  Respiratory stimulants > 2213  Dimorpholamines
  Drugs listed in the Japanese Pharmacopoeia > Chemicals

Comment
  Dimorpholamine derivative
  Therapeutic category: 2213
  Product: D01607<JP>

Cross-references
  CAS: 119-48-2
  PubChem: 7848670
  ChEBI: 31501
  LigandBox: D01607
  J-GLOBAL: J21.375F
